Reaction: (1S,2R)-Naphthalene 1,2-oxide <=> 1-Naphthol
KEGG reaction R07010

[Equation]
(1S,2R)-Naphthalene 1,2-oxide <=> 1-Naphthol

[Compounds]
* 1-Naphthol (C11714, C10H8O)
* (1S,2R)-Naphthalene 1,2-oxide (C14787, C10H8O)

[Substrate-product pairs]
* 1-Naphthol / (1S,2R)-Naphthalene 1,2-oxide (RC01446)

[Pathways]
* Metabolism of xenobiotics by cytochrome P450 (map00980)

[Comment]
* spontaneous
